Reactions with no subsystem in Schizosaccharomyces pombe (part 2 of 4)
Subsystem of OptFlux repository model SpoMBEL1693, a genome-scale metabolic model of Schizosaccharomyces pombe. It holds 1191 reactions.

- a_3dhsk + H + NADPH → NADP + Shikimate in the cytosol. RXN01518, no gene assigned.
- ATP + Shikimate → ADP + H + Shikimate 5-phosphate in the cytosol. RXN01519, no gene assigned.
- PEP + Shikimate 5-phosphate → a_3psme + Phosphate in the cytosol. RXN01407, no gene assigned.
- a_3psme → CHOR + Phosphate in the cytosol. RXN00493, no gene assigned.
- CHOR + GLN → Anthranilate + GLU + H + PYR in the cytosol. RXN00379, no gene assigned.
- Anthranilate + 5-Phospho-alpha-D-ribose 1-diphosphate → PPi + N-(5-Phospho-D-ribosyl)anthranilate in the cytosol. RXN00377, no gene assigned.
- N-(5-Phospho-D-ribosyl)anthranilate → a_2cpr5p in the cytosol. RXN01390, no gene assigned.
- a_2cpr5p + H → a_3ig3p + CO2 + H2O in the cytosol. RXN00996, no gene assigned.
- CHOR → Prephenate in the cytosol. RXN00488, no gene assigned.
- NAD + Prephenate → a_34hpp + CO2 + NADH in the cytosol. RXN01380, no gene assigned.
- a_34hpp + O2 → CO2 + Homogentisate C8H7O4 in the cytosol. RXN00187, no gene assigned.
- Homogentisate C8H7O4 + O2 → a_4mlacac + H in the cytosol. RXN00942, no gene assigned.
- a_4mlacac → a_4fumacac in the cytosol. RXN01067, no gene assigned.
- a_4fumacac + H2O → Acetoacetate + FUM + H in the cytosol. RXN00778, no gene assigned.
- N6-(1,2-Dicarboxyethyl)-AMP ⇌ AMP + FUM in the cytosol. RXN00305, no gene assigned.
- saicar ⇌ 5-Amino-1-(5-Phospho-D-ribosyl)imidazole-4-carboxamide + FUM in the cytosol. RXN00307, no gene assigned.
- N(omega)-(L-Arginino)succinate ⇌ ARG + FUM in the cytosol. RXN00393, no gene assigned.
- ARG + H2O → ORN + Urea CH4N2O in the cytosol. RXN00391, no gene assigned.
- Carbamoyl phosphate + ORN → citr + H + Phosphate in the cytosol. RXN01245, no gene assigned.
- ASP + ATP + citr ⇌ AMP + N(omega)-(L-Arginino)succinate + H + PPi in the cytosol. RXN00394, no gene assigned.
- H + ORN → CO2 + Putrescine in the cytosol. RXN01260, no gene assigned.
- S-Adenosylmethioninamine + Putrescine → a_5mta + H + Spermidine in the cytosol. RXN01528, no gene assigned.
- a_5mta + Phosphate → a_5mdr1p + Adenine in the cytosol. RXN01155, no gene assigned.
- a_5mdr1p ⇌ a_5mdru1p in the cytosol. RXN01170, no gene assigned.
- a_5mdru1p → 2,3-diketo-5-methylthio-1-phosphopentane + H2O in the cytosol. RXN01089, no gene assigned.
- 2,3-diketo-5-methylthio-1-phosphopentane + 3 H2O → a_2kmb + FORM + 6 H + Phosphate in the cytosol. RXN00596, no gene assigned.
- Adenine + H + H2O → Hypoxanthine + NH4 in the cytosol. RXN00277, no gene assigned.
- Hypoxanthine + 5-Phospho-alpha-D-ribose 1-diphosphate → IMP + PPi in the cytosol. RXN00980, no gene assigned.
- ASP + GTP + IMP → N6-(1,2-Dicarboxyethyl)-AMP + GDP + 2 H + Phosphate in the cytosol. RXN00309, no gene assigned.
- H2O + IMP ⇌ faicar in the cytosol. RXN01006, no gene assigned.
- H2O + IMP + NAD → H + NADH + Xanthosine 5'-phosphate in the cytosol. RXN01007, no gene assigned.
- P1,P4-Bis(5-xanthosyl)tetraphosphate + H2O ⇌ XTP + Xanthosine 5'-phosphate in the cytosol. RXN00028, no gene assigned.
- ATP + GLN + H2O + Xanthosine 5'-phosphate → AMP + GLU + GMP + 2 H + PPi in the cytosol. RXN00880, no gene assigned.
- P1,P4-Bis(5'-guanosyl) tetraphosphate + H2O ⇌ GTP + GMP in the cytosol. RXN00062, no gene assigned.
- ATP + GMP ⇌ ADP + GDP in the cytosol. RXN00828, no gene assigned.
- dATP + GMP ⇌ dADP + GDP in the cytosol. RXN00830, no gene assigned.
- ATP + DAMP C10H12N5O6P ⇌ ADP + dADP in the cytosol. RXN00547, no gene assigned.
- ATP + dADP ⇌ ADP + dATP in the cytosol. RXN01199, no gene assigned.
- GMP + H2O → Guanosine + Phosphate in the cytosol. RXN01228, no gene assigned.
- Guanosine + H2O → Guanine + ribD in the cytosol. RXN00883, no gene assigned.
- Guanine + H + H2O → NH4 + Xanthine in the cytosol. RXN00908, no gene assigned.
- Phosphate + Xanthosine ⇌ Alpha-D-Ribose 1-phosphate + Xanthine in the cytosol. RXN01438, no gene assigned.
- Phosphate + N Ribosylnicotinamide C11H15N2O5 ⇌ H + Nicotinamide + Alpha-D-Ribose 1-phosphate in the cytosol. RXN01366, no gene assigned.
- SAM + Nicotinamide → a_1mncam + SAH in the cytosol. RXN01214, no gene assigned.
- Alpha-D-Ribose 1-phosphate ⇌ R5P in the cytosol. RXN01377, no gene assigned.
- ATP + R5P ⇌ AMP + H + 5-Phospho-alpha-D-ribose 1-diphosphate in the cytosol. RXN01404, no gene assigned.
- Adenine + 5-Phospho-alpha-D-ribose 1-diphosphate → AMP + PPi in the cytosol. RXN00301, no gene assigned.
- ATP + 5-Phospho-alpha-D-ribose 1-diphosphate → PPi + prbATP in the cytosol. RXN00431, no gene assigned.
- H2O + prbATP → H + PPi + 1-(5-Phosphoribosyl)-AMP in the cytosol. RXN01396, no gene assigned.
- H2O + 1-(5-Phosphoribosyl)-AMP → 1-(5-Phosphoribosyl)-5-[(5-phosphoribosylamino)methylideneamino]imidazole-4-carboxamide in the cytosol. RXN01392, no gene assigned.
- 1-(5-Phosphoribosyl)-5-[(5-phosphoribosylamino)methylideneamino]imidazole-4-carboxamide → 5-[(5-phospho-1-deoxyribulos-1-ylamino)methylideneamino]-1-(5-phosphoribosyl)imidazole-4-carboxamide in the cytosol. RXN01399, no gene assigned.
- GLN + 5-[(5-phospho-1-deoxyribulos-1-ylamino)methylideneamino]-1-(5-phosphoribosyl)imidazole-4-carboxamide → 5-Amino-1-(5-Phospho-D-ribosyl)imidazole-4-carboxamide + D-erythro-1-(Imidazol-4-yl)glycerol 3-phosphate + GLU + H in the cytosol. RXN00993, no gene assigned.
- D-erythro-1-(Imidazol-4-yl)glycerol 3-phosphate → H2O + 3-(Imidazol-4-yl)-2-oxopropyl phosphate in the cytosol. RXN00994, no gene assigned.
- GLN + H2O + 5-Phospho-alpha-D-ribose 1-diphosphate → GLU + PPi + 5-Phospho-beta-D-ribosylamine in the cytosol. RXN00853, no gene assigned.
- ATP + GLY + 5-Phospho-beta-D-ribosylamine ⇌ ADP + N1-(5-Phospho-D-ribosyl)glycinamide + H + Phosphate in the cytosol. RXN01389, no gene assigned.
- Guanine + 5-Phospho-alpha-D-ribose 1-diphosphate → GMP + PPi in the cytosol. RXN00909, no gene assigned.
- Orotidine 5'-phosphate + PPi ⇌ Orotate C5H3N2O4 + 5-Phospho-alpha-D-ribose 1-diphosphate in the cytosol. RXN01267, no gene assigned.
- 5-Phospho-alpha-D-ribose 1-diphosphate + Uracil → PPi + UMP in the cytosol. RXN01652, no gene assigned.
- H2O + UMP → Phosphate + Uridine in the cytosol. RXN01219, no gene assigned.
- Phosphate + Uridine ⇌ Alpha-D-Ribose 1-phosphate + Uracil in the cytosol. RXN01447, no gene assigned.
- Adenosine + Phosphate ⇌ Adenine + Alpha-D-Ribose 1-phosphate in the cytosol. RXN01426, no gene assigned.
- dad + Phosphate ⇌ a_2dr1p + Adenine in the cytosol. RXN01428, no gene assigned.
- Deoxyuridine + Phosphate ⇌ a_2dr1p + Uracil in the cytosol. RXN00633, no gene assigned.
- Deoxyguanosine + Phosphate ⇌ a_2dr1p + Guanine in the cytosol. RXN01432, no gene assigned.
- Deoxyinosine + Phosphate ⇌ a_2dr1p + Hypoxanthine in the cytosol. RXN01436, no gene assigned.
- Phosphate + Thymidine C10H14N2O5 ⇌ a_2dr1p + Thymine C5H6N2O2 in the cytosol. RXN01592, no gene assigned.
- Inosine + Phosphate ⇌ Hypoxanthine + Alpha-D-Ribose 1-phosphate in the cytosol. RXN01434, no gene assigned.
- Guanosine + Phosphate ⇌ Guanine + Alpha-D-Ribose 1-phosphate in the cytosol. RXN01430, no gene assigned.
- R5P + Uracil ⇌ H2O + Pseudouridine 5 phosphate C9H11N2O9P in the cytosol. RXN01679, no gene assigned.
- ATP + Uridine → ADP + H + UMP in the cytosol. RXN01658, no gene assigned.
- ATP + UMP ⇌ ADP + UDP in the cytosol. RXN01643, no gene assigned.
- GTP + Uridine → GDP + H + UMP in the cytosol. RXN01660, no gene assigned.
- 5-Phospho-alpha-D-ribose 1-diphosphate + Xanthine → PPi + Xanthosine 5'-phosphate in the cytosol. RXN01673, no gene assigned.
- H2O + Xanthosine 5'-phosphate → Phosphate + Xanthosine in the cytosol. RXN01216, no gene assigned.
- Xanthosine + H2O → Xanthine + ribD in the cytosol. RXN00134, no gene assigned.
- ATP + ribD → a_2dr5p + ADP + H in the cytosol. RXN00621, no gene assigned.
- ATP + ribD → ADP + H + R5P in the cytosol. RXN01468, no gene assigned.
- R5P ⇌ ru5pD in the cytosol. RXN01489, no gene assigned.
- ru5pD → 3,4-dihydroxy-2-butanone 4-phosphate + FORM + H in the cytosol. RXN00554, no gene assigned.
- a_4r5au + 3,4-dihydroxy-2-butanone 4-phosphate → 6,7-Dimethyl-8-(1-D-ribityl)lumazine + 2 H2O + Phosphate in the cytosol. RXN01461, no gene assigned.
- 2 6,7-Dimethyl-8-(1-D-ribityl)lumazine → a_4r5au + Riboflavin C17H20N4O6 in the cytosol. RXN01463, no gene assigned.
- ATP + Riboflavin C17H20N4O6 → ADP + FMN C17H19N4O9P + H in the cytosol. RXN01458, no gene assigned.
- ATP + FMN C17H19N4O9P + H → FAD + PPi in the cytosol. RXN00760, no gene assigned.
- FMN C17H19N4O9P + H + NADPH → Reduced FMN + NADP in the cytosol. RXN00762, no gene assigned.
- ru5pD ⇌ xu5pD in the cytosol. RXN01487, no gene assigned.
- R5P + xu5pD ⇌ G3P + Sedoheptulose 7-phosphate in the cytosol. RXN01586, no gene assigned.
- G3P + Sedoheptulose 7-phosphate ⇌ E4P + F6P in the cytosol. RXN01552, no gene assigned.
- E4P + xu5pD ⇌ F6P + G3P in the cytosol. RXN01588, no gene assigned.
- G6P_B ⇌ F6P in the cytosol. RXN00799, no gene assigned.
- F6P + GLN → D-Glucosamine 6-phosphate + GLU in the cytosol. RXN00824, no gene assigned.
- D-Glucosamine 6-phosphate + H2O → F6P + NH4 in the cytosol. RXN00795, no gene assigned.
- D-Mannose 6-phosphate ⇌ F6P in the cytosol. RXN01075, no gene assigned.
- ATP + F6P → ADP + D-Fructose 1,6-bisphosphate + H in the cytosol. RXN01305, no gene assigned.
- D-Fructose 1,6-bisphosphate + H2O → F6P + Phosphate in the cytosol. RXN00746, no gene assigned.
- ATP + F6P → ADP + D Fructose 2 6 bisphosphate C6H10O12P2 + H in the cytosol. RXN01308, no gene assigned.
- D Fructose 2 6 bisphosphate C6H10O12P2 + H2O → F6P + Phosphate in the cytosol. RXN00747, no gene assigned.
- G6P ⇌ F6P in the cytosol. RXN01312, no gene assigned.
- D-Glucosamine 1-phosphate ⇌ D-Glucosamine 6-phosphate in the cytosol. RXN01309, no gene assigned.
- ATP + Sedoheptulose 7-phosphate → ADP + H + Sedoheptulose 1,7-bisphosphate in the cytosol. RXN01307, no gene assigned.
- ATP + Guanosine → ADP + GMP + H in the cytosol. RXN00888, no gene assigned.
- H2O + IMP → Inosine + Phosphate in the cytosol. RXN01217, no gene assigned.
- Inosine + H2O → Hypoxanthine + ribD in the cytosol. RXN00076, no gene assigned.
- ATP + Inosine → ADP + H + IMP in the cytosol. RXN01011, no gene assigned.
- ACCoA + Spermidine → N1-Acetylspermidine + CoA + H in the cytosol. RXN01526, no gene assigned.
- Urea CH4N2O + H2O → CO2 + 2 NH4 in the cytosol. RXN00023, no gene assigned.
- Allantoate + H2O ⇌ (-)-Ureidoglycolate + Urea CH4N2O in the cytosol. RXN00365, no gene assigned.
- 2 H + H2O + (-)-Ureidoglycolate ⇌ CO2 + Glyoxylate + 2 NH4 in the cytosol. RXN01641, no gene assigned.
- ALA + Glyoxylate → GLY + PYR in the cytosol. RXN00313, no gene assigned.
- ARG + ATP + TRNA(Arg) → AMP + L-Arginyl-tRNA(Arg) + PPi in the cytosol. RXN00398, no gene assigned.
- FUM + H2O ⇌ MAL in the cytosol. RXN00777, no gene assigned.
- MAL + NAD → CO2 + NADH + PYR in the cytosol. RXN00081, no gene assigned.
- MAL + NADP → CO2 + NADPH + PYR in the cytosol. RXN00082, no gene assigned.
- NADP + Prephenate → a_34hpp + CO2 + NADPH in the cytosol. RXN01381, no gene assigned.
- H + Prephenate → CO2 + H2O + PHPYR in the cytosol. RXN01382, no gene assigned.
- CHOR → a_4HBZ + PYR in the cytosol. RXN00495, no gene assigned.
- ADP + H + PEP → ATP + PYR in the cytosol. RXN01446, no gene assigned.
- ATP + TRNA(Trp) + TRP → AMP + PPi + L-Tryptophanyl-tRNA(Trp) in the cytosol. RXN01619, no gene assigned.
- H2O + O-Phospho-4-hydroxy-L-threonine → a_4hthr + Phosphate in the cytosol. RXN00213, no gene assigned.
- a_4mop + H → a_3mbald + CO2 in the cytosol. RXN00215, no gene assigned.
- a_3mbald + H + NADH → Isoamyl alcohol C5H12O + NAD in the cytosol. RXN00342, no gene assigned.
- ACCoA + Isoamyl alcohol C5H12O → CoA + Isoamyl acetate C7H14O2 in the cytosol. RXN01250, no gene assigned.
- H2O + Isoamyl acetate C7H14O2 → AC + H + Isoamyl alcohol C5H12O in the cytosol. RXN00245, no gene assigned.
- a_3mbald + H + NADPH → Isoamyl alcohol C5H12O + NADP in the cytosol. RXN00344, no gene assigned.
- H2O + L-Histidinol phosphate → L-Histidinol + Phosphate in the cytosol. RXN00952, no gene assigned.
- H2O + L-Histidinol + 2 NAD → 3 H + HIS + 2 NADH in the cytosol. RXN00950, no gene assigned.
- SAM + HIS → N pai Methyl L histidine C7H11N3O2 + SAH + H in the cytosol. RXN00400, no gene assigned.
- ATP + HIS + TRNA(His) → AMP + L-Histidyl-tRNA(His) + PPi in the cytosol. RXN00953, no gene assigned.
- adcho → PABA + H + PYR in the cytosol. RXN00274, no gene assigned.
- a_2ahhmp + PABA → Dihydropteroate + H2O in the cytosol. RXN00058, no gene assigned.
- a_2ahhmd + PABA → Dihydropteroate + PPi in the cytosol. RXN00069, no gene assigned.
- ASP + ATP + GLN + H2O → AMP + ASN + GLU + H + PPi in the cytosol. RXN00405, no gene assigned.
- ASN + H2O → ASP + NH4 in the cytosol. RXN00403, no gene assigned.
- ASP + Carbamoyl phosphate → N-Carbamoyl-L-aspartate + H + Phosphate in the cytosol. RXN00412, no gene assigned.
- dhor_S + H2O ⇌ N-Carbamoyl-L-aspartate + H in the cytosol. RXN00587, no gene assigned.
- ASP + ATP → a_4pasp + ADP in the cytosol. RXN00415, no gene assigned.
- a_4pasp + H + NADPH → L-Aspartate 4-semialdehyde + NADP + Phosphate in the cytosol. RXN00402, no gene assigned.
- L-Aspartate 4-semialdehyde + H + NADH → hom + NAD in the cytosol. RXN00973, no gene assigned.
- ATP + hom → ADP + H + O-Phospho-L-homoserine in the cytosol. RXN00976, no gene assigned.
- H2O + O-Phospho-L-homoserine → Phosphate + THR in the cytosol. RXN01577, no gene assigned.
- THR → ACAL + GLY in the cytosol. RXN01573, no gene assigned.
- ACAL + H2O + NADP → AC + 2 H + NADPH in the cytosol. RXN00363, no gene assigned.
- ACAL + H + NADH → ETOH + NAD in the cytosol. RXN00351, no gene assigned.
- ETOH + NAD → ACAL + H + NADH in the cytosol. RXN00350, no gene assigned.
- ETOH + NAD ⇌ ACAL + H + NADH in the cytosol. RXN00353, no gene assigned.
- ACCoA + ETOH → Acetic ester C4H8O2 + CoA in the cytosol. RXN01249, no gene assigned.
- Acetic ester C4H8O2 + H2O → AC + ETOH + H in the cytosol. RXN00247, no gene assigned.
- THR → a_2obut + NH4 in the cytosol. RXN01575, no gene assigned.
- ATP + THR + TRNA(Thr) → AMP + PPi + L-Threonyl-tRNA(Thr) in the cytosol. RXN01581, no gene assigned.
- L-Aspartate 4-semialdehyde + H + NADPH → hom + NADP in the cytosol. RXN00974, no gene assigned.
- ASP + ATP + TRNA(Asp) → AMP + L-Aspartyl-tRNA(Asp) + PPi in the cytosol. RXN00425, no gene assigned.
- cair + ASP + ATP ⇌ saicar + ADP + H + Phosphate in the cytosol. RXN01394, no gene assigned.
- ASN + ATP + TRNA Asn C10H17O10PR2 → AMP + L-Asparaginyl-tRNA(Asn) + PPi in the cytosol. RXN00410, no gene assigned.
- 2 ATP + GLN + H2O + HCO3 → 2 ADP + Carbamoyl phosphate + GLU + 2 H + Phosphate in the cytosol. RXN00469, no gene assigned.
- ATP + GLN + H2O + UTP → ADP + CTP + GLU + 2 H + Phosphate in the cytosol. RXN00527, no gene assigned.
- CTP + mev_R → a_5pmev + CDP + H in the cytosol. RXN01104, no gene assigned.
- ATP + CMP ⇌ ADP + CDP in the cytosol. RXN00543, no gene assigned.
- ATP + CDP ⇌ ADP + CTP in the cytosol. RXN01194, no gene assigned.
- CTP + Ethanolamine phosphate C2H7NO4P + H → CDPEA + PPi in the cytosol. RXN01301, no gene assigned.
- CTP + Reduced thioredoxin → dCTP + H2O + Oxidized thioredoxin in the cytosol. RXN01483, no gene assigned.
- dCTP + H + H2O → dUTP + NH4 in the cytosol. RXN00560, no gene assigned.
- dUTP + H2O → dUMP + H + PPi in the cytosol. RXN00636, no gene assigned.
- dCMP + H + H2O ⇌ dUMP + NH4 in the cytosol. RXN00558, no gene assigned.
- dUMP + H2O → Deoxyuridine + Phosphate in the cytosol. RXN01215, no gene assigned.
- ATP + Deoxyuridine → ADP + dUMP + H in the cytosol. RXN00632, no gene assigned.
- dUMP + mlTHF → DHF + DTMP C10H13N2O8P in the cytosol. RXN01595, no gene assigned.
- DHF + H + NADPH → NADP + THF in the cytosol. RXN00578, no gene assigned.
- ATP + DTMP C10H13N2O8P ⇌ ADP + dTDP in the cytosol. RXN00628, no gene assigned.
- ATP + dTDP ⇌ ADP + dTTP in the cytosol. RXN01195, no gene assigned.
- DTMP C10H13N2O8P + H2O → Phosphate + Thymidine C10H14N2O5 in the cytosol. RXN01224, no gene assigned.
- ATP + Thymidine C10H14N2O5 → ADP + DTMP C10H13N2O8P + H in the cytosol. RXN01590, no gene assigned.
- ATP + dUMP ⇌ ADP + dUDP in the cytosol. RXN01656, no gene assigned.
- ATP + dUDP ⇌ ADP + dUTP in the cytosol. RXN01197, no gene assigned.
- ATP + dCDP ⇌ ADP + dCTP in the cytosol. RXN01198, no gene assigned.
- H + NADPH + Oxidized thioredoxin → NADP + Reduced thioredoxin in the cytosol. RXN01603, no gene assigned.
- 3'-Phosphoadenylyl sulfate + Reduced thioredoxin → 2 H + Adenosine 3',5'-bisphosphate + SO3 + Oxidized thioredoxin in the cytosol. RXN01280, no gene assigned.
- H2O + Adenosine 3',5'-bisphosphate → AMP + Phosphate in the cytosol. RXN00439, no gene assigned.
- ADP + Reduced thioredoxin → dADP + H2O + Oxidized thioredoxin in the cytosol. RXN01473, no gene assigned.
- GDP + Reduced thioredoxin → dGDP + H2O + Oxidized thioredoxin in the cytosol. RXN01475, no gene assigned.
- ATP + dGMP ⇌ ADP + dGDP in the cytosol. RXN00571, no gene assigned.
- dGDP + H2O → dGMP + H + Phosphate in the cytosol. RXN01191, no gene assigned.
- dGMP + H2O → Deoxyguanosine + Phosphate in the cytosol. RXN01227, no gene assigned.
- ATP + dGDP ⇌ ADP + dGTP in the cytosol. RXN01196, no gene assigned.
- dGTP + H2O → dGDP + H + Phosphate in the cytosol. RXN01230, no gene assigned.
- CDP + Reduced thioredoxin → dCDP + H2O + Oxidized thioredoxin in the cytosol. RXN01477, no gene assigned.
- ATP + dCMP ⇌ ADP + dCDP in the cytosol. RXN00544, no gene assigned.
- UDP + Reduced thioredoxin → dUDP + H2O + Oxidized thioredoxin in the cytosol. RXN01479, no gene assigned.
- ATP + Reduced thioredoxin → dATP + H2O + Oxidized thioredoxin in the cytosol. RXN01481, no gene assigned.
- GTP + Reduced thioredoxin → dGTP + H2O + Oxidized thioredoxin in the cytosol. RXN01482, no gene assigned.
- UTP + Reduced thioredoxin → dUTP + H2O + Oxidized thioredoxin in the cytosol. RXN01484, no gene assigned.
- H2O2 + Reduced thioredoxin → 2 H2O + Oxidized thioredoxin in the cytosol. RXN01560, no gene assigned.
- a_5pmev + ATP → a_5dpmev + ADP in the cytosol. RXN01355, no gene assigned.
- a_5dpmev + ATP → ADP + CO2 + IPPP + Phosphate in the cytosol. RXN00617, no gene assigned.
- FRPP + IPPP → GGPP + PPi in the cytosol. RXN00138, no gene assigned.
- GGPP + IPPP → PNPP + PPi in the cytosol. RXN00825, no gene assigned.
- DMPP + IPPP → Geranyl diphosphate + PPi in the cytosol. RXN00603, no gene assigned.
- Geranyl diphosphate + IPPP → FRPP + PPi in the cytosol. RXN00886, no gene assigned.
- IPPP ⇌ DMPP in the cytosol. RXN01026, no gene assigned.
- ATP + GLN + TRNA(Gln) → AMP + L-Glutaminyl-tRNA(Gln) + PPi in the cytosol. RXN00841, no gene assigned.
- GLN + H2O → GLU + NH4 in the cytosol. RXN00852, no gene assigned.
- ATP + fgar + GLN + H2O → ADP + N2-Formyl-N1-(5-phospho-D-ribosyl)glycinamide + GLU + H + Phosphate in the cytosol. RXN01398, no gene assigned.
- ATP + N2-Formyl-N1-(5-phospho-D-ribosyl)glycinamide → ADP + 5-amino-1-(5-phospho-D-ribosyl)imidazole + 2 H + Phosphate in the cytosol. RXN01391, no gene assigned.
- 5-amino-1-(5-phospho-D-ribosyl)imidazole + 2 H → a_4ahmmp + Glycolaldehyde + Phosphate in the cytosol. RXN00316, no gene assigned.
- 5-amino-1-(5-phospho-D-ribosyl)imidazole + CO2 ⇌ cair + H in the cytosol. RXN00322, no gene assigned.
- a_2mbtoh + ACCoA → a_2mbac + CoA in the cytosol. RXN01251, no gene assigned.
- ACCoA + Isobutyl alcohol C4H10O → CoA + Isobutyl acetate C6H12O2 in the cytosol. RXN01252, no gene assigned.
- H2O + Isobutyl acetate C6H12O2 → AC + H + Isobutyl alcohol C4H10O in the cytosol. RXN00246, no gene assigned.
- a_2phETOH + ACCoA → CoA + Phenethyl acetate C10H12O2 in the cytosol. RXN01253, no gene assigned.
- 2 Reduced glutathione + H2O2 ⇌ Oxidized glutathione + 2 H2O in the cytosol. RXN00897, no gene assigned.
- Oxidized glutathione + H + NADPH → 2 Reduced glutathione + NADP in the cytosol. RXN00891, no gene assigned.
- mlTHF + NADP ⇌ meTHF + NADPH in the cytosol. RXN01159, no gene assigned.
- H2O + meTHF ⇌ a_10fTHF + H in the cytosol. RXN01157, no gene assigned.
- mlTHF + NAD → meTHF + NADH in the cytosol. RXN01160, no gene assigned.
- 2 H + mlTHF + NADPH → a_5mTHF + NADP in the cytosol. RXN01163, no gene assigned.
- H2O + NADP + Succinic semialdehyde → 2 H + NADPH + SUCC in the cytosol. RXN01539, no gene assigned.
- L2aADP + ATP + H + NADPH → L2aADP6sa + AMP + NADP + PPi in the cytosol. RXN00223, no gene assigned.
- L2aADP + ATP + H + NADH → L2aADP6sa + AMP + NAD + PPi in the cytosol. RXN00224, no gene assigned.
- ICIT + NADP ⇌ AKG + CO2 + NADPH in the peroxisome. RXN00011, no gene assigned.
- AKG + ASP ⇌ GLU + OAA in the peroxisome. RXN00424, no gene assigned.
- ACCoA + H2O + OAA → CIT + CoA + H in the peroxisome. RXN00525, no gene assigned.
- MAL + NAD ⇌ H + NADH + OAA in the peroxisome. RXN01086, no gene assigned.
- a_13dampp + O2 + H2O → 3 Aminopropanal C3H8NO + NH4 + H2O2 in the cytosol. RXN00012, no gene assigned.
- CO2 + H2O → H2CO3 in the cytosol. RXN00013, no gene assigned.
- mant + H2O → D-Galactose + Melibiose C12H22O11 in the endoplasmic reticulum. RXN00016, no gene assigned.
- GALI + H2O ⇌ Myo-Inositol + D-Galactose in the endoplasmic reticulum. RXN00043, no gene assigned.
- emp + H2O ⇌ D-Mannose + D-Galactose in the endoplasmic reticulum. RXN00065, no gene assigned.
- Galactosylglycerol C9H18O8 + H2O ⇌ D-Galactose + Glycerol in the endoplasmic reticulum. RXN00070, no gene assigned.
- Melibiitol C12H24O11 + H2O ⇌ sbtD + D-Galactose in the endoplasmic reticulum. RXN00083, no gene assigned.
- mant + H2O → D-Galactose + Melibiose C12H22O11 in the extracellular space. RXN00017, no gene assigned.
- GALI + H2O ⇌ Myo-Inositol + D-Galactose in the extracellular space. RXN00044, no gene assigned.
- emp + H2O ⇌ D-Mannose + D-Galactose in the extracellular space. RXN00066, no gene assigned.
- Galactosylglycerol C9H18O8 + H2O ⇌ D-Galactose + Glycerol in the extracellular space. RXN00071, no gene assigned.
- Melibiitol C12H24O11 + H2O ⇌ sbtD + D-Galactose in the extracellular space. RXN00084, no gene assigned.
- Raffinose C18H32O16 + H2O → Melibiose C12H22O11 + D-Fructose in the cytosol. RXN00018, no gene assigned.
- ATP + D-Fructose → ADP + F6P + H in the cytosol. RXN00939, no gene assigned.
- H2O + Melibiose C12H22O11 → D-Galactose + GLC in the cytosol. RXN00802, no gene assigned.
- ATP + GLC → ADP + G6P_B + H in the cytosol. RXN00850, no gene assigned.
- G6P ⇌ G6P_B in the cytosol. RXN00798, no gene assigned.
- ATP + GLC → ADP + G6P + H in the cytosol. RXN00935, no gene assigned.
- G6P + NADP → a_6pgl + H + NADPH in the cytosol. RXN00796, no gene assigned.
- a_6pgl + H2O → a_6pgc + H in the cytosol. RXN01315, no gene assigned.
- a_6pgc + NADP → CO2 + NADPH + ru5pD in the cytosol. RXN00881, no gene assigned.
- G6P → mi1pD in the cytosol. RXN01122, no gene assigned.
- H2O + mi1pD → Myo-Inositol + Phosphate in the cytosol. RXN01121, no gene assigned.
- G1P ⇌ G6P in the cytosol. RXN01319, no gene assigned.
- G6P + UDPg → H + Alpha,alpha'-Trehalose 6-phosphate + UDP in the cytosol. RXN01607, no gene assigned.
- H2O + Alpha,alpha'-Trehalose 6-phosphate → Phosphate + Trehalose in the cytosol. RXN01606, no gene assigned.
- H2O + Trehalose → 2 GLC in the cytosol. RXN01608, no gene assigned.
- Epimelibiose C12H22O11 + H2O ⇌ D-Galactose + D-Mannose in the cytosol. RXN00648, no gene assigned.
- ATP + D-Galactose → ADP + Alpha-D-Galactose 1-phosphate + H in the cytosol. RXN00801, no gene assigned.
- Alpha-D-Galactose 1-phosphate + H + UTP ⇌ PPi + UDPgal in the cytosol. RXN00803, no gene assigned.
- UDPg ⇌ UDPgal in the cytosol. RXN01636, no gene assigned.
- Alpha-D-Galactose 1-phosphate + UDPg ⇌ G1P + UDPgal in the cytosol. RXN01639, no gene assigned.
- G1P + H + UTP ⇌ PPi + UDPg in the cytosol. RXN00806, no gene assigned.
- UDPg → a_13ADglcn + H + UDP in the cytosol. RXN00162, no gene assigned.
- UDPg → a_13BDglcn + H + UDP in the cytosol. RXN00163, no gene assigned.
- a_13BDglcn + H2O → GLC in the cytosol. RXN00160, no gene assigned.
- UDPg → a_16BDglcn + H + UDP in the cytosol. RXN00164, no gene assigned.
- Ergosterol C28H44O + UDPg → Ergosterol 3 beta D glucoside C34H54O6 + H + UDP in the cytosol. RXN00649, no gene assigned.
- UDPgal + Mannan C6H10O5 → galcman in the cytosol. RXNGalcmanns, no gene assigned.
- ATP + D-Mannose → ADP + H + D-Mannose 6-phosphate in the cytosol. RXN00937, no gene assigned.
- D-Mannose 1-phosphate ⇌ D-Mannose 6-phosphate in the cytosol. RXN01351, no gene assigned.
- sta + H2O → mant + D-Fructose in the cytosol. RXN00020, no gene assigned.
- sta + H2O → Raffinose C18H32O16 + D-Galactose in the endoplasmic reticulum. RXN00021, no gene assigned.
- Raffinose C18H32O16 + H2O → D-Galactose + Sucrose C12H22O11 in the endoplasmic reticulum. RXN01456, no gene assigned.
- sta + H2O → Raffinose C18H32O16 + D-Galactose in the extracellular space. RXN00022, no gene assigned.
- Raffinose C18H32O16 + H2O → Melibiose C12H22O11 + D-Fructose in the extracellular space. RXN00019, no gene assigned.
- Raffinose C18H32O16 + H2O → D-Galactose + Sucrose C12H22O11 in the extracellular space. RXN01457, no gene assigned.
- H2O + Sucrose C12H22O11 → D-Fructose + GLC in the extracellular space. RXN01547, no gene assigned.
- e3s + H2O → es + SO4 in the cytosol. RXN00025, no gene assigned.
- gala + SO4 → sft + H2O in the cytosol. RXN00131, no gene assigned.
- ATP + H + SO4 → Adenosine 5'-phosphosulfate + PPi in the cytosol. RXN01492, no gene assigned.
- Adenosine 5'-phosphosulfate + ATP → ADP + H + 3'-Phosphoadenylyl sulfate in the cytosol. RXN00303, no gene assigned.
- e3s + H2O → es + SO4 in the nucleus. RXN00026, no gene assigned.
- gala + SO4 → sft + H2O in the nucleus. RXN00132, no gene assigned.
- a_13BDglcn + H2O → GLC in the endoplasmic reticulum. RXN00027, no gene assigned.
- P1,P4-Bis(5-xanthosyl)tetraphosphate + H2O ⇌ XTP + Xanthosine 5'-phosphate in the mitochondrion. RXN00029, no gene assigned.
- P1,P4-Bis(5-xanthosyl)tetraphosphate + H2O ⇌ XTP + Xanthosine 5'-phosphate in the nucleus. RXN00030, no gene assigned.
- P1,P4-Bis(5-uridyl)tetraphosphate + H2O → UTP + UMP in the cytosol. RXN00031, no gene assigned.
- ATP + NH4 + UTP → ADP + CTP + 2 H + Phosphate in the cytosol. RXN00526, no gene assigned.
- UTP + mev_R → a_5pmev + UDP + H in the cytosol. RXN01109, no gene assigned.
- ATP + UDP ⇌ ADP + UTP in the cytosol. RXN01193, no gene assigned.
- N-Acetyl-D-glucosamine 1-phosphate + H + UTP ⇌ PPi + UDPacgal in the cytosol. RXN01633, no gene assigned.
- UDPacgal → Chitin monomer C8H13NO5 + H + UDP in the cytosol. RXN30496, no gene assigned.
- 2 H2O + UTP → 2 H + 2 Phosphate + UMP in the cytosol. RXN01663, no gene assigned.
- P1,P4-Bis(5-uridyl)tetraphosphate + H2O → UTP + UMP in the mitochondrion. RXN00032, no gene assigned.
- P1,P4-Bis(5-uridyl)tetraphosphate + H2O → UTP + UMP in the nucleus. RXN00033, no gene assigned.
- H2O + UMP → Phosphate + Uridine in the nucleus. RXN01220, no gene assigned.
- ATP + Uridine → ADP + H + UMP in the nucleus. RXN01659, no gene assigned.
- ATP + UMP ⇌ ADP + UDP in the nucleus. RXN01644, no gene assigned.
- GTP + Uridine → GDP + H + UMP in the nucleus. RXN01661, no gene assigned.
- Alpha-D-Galactose 1-phosphate + H + UTP ⇌ PPi + UDPgal in the nucleus. RXN00804, no gene assigned.
- UDPg ⇌ UDPgal in the nucleus. RXN01637, no gene assigned.
- Alpha-D-Galactose 1-phosphate + UDPg ⇌ G1P + UDPgal in the nucleus. RXN01640, no gene assigned.
- G1P + H + UTP ⇌ PPi + UDPg in the nucleus. RXN00807, no gene assigned.
- G1P ⇌ G6P in the nucleus. RXN01320, no gene assigned.
- UTP + mev_R → a_5pmev + UDP + H in the nucleus. RXN01110, no gene assigned.
- a_5pmev + ATP → a_5dpmev + ADP in the nucleus. RXN01357, no gene assigned.
- a_5dpmev + ATP → ADP + CO2 + IPPP + Phosphate in the nucleus. RXN00618, no gene assigned.
- DMPP + IPPP → Geranyl diphosphate + PPi in the nucleus. RXN00604, no gene assigned.
- Geranyl diphosphate + IPPP → FRPP + PPi in the nucleus. RXN00887, no gene assigned.
- IPPP ⇌ DMPP in the nucleus. RXN01027, no gene assigned.
- N-Acetyl-D-glucosamine 1-phosphate + H + UTP ⇌ PPi + UDPacgal in the nucleus. RXN01634, no gene assigned.
- a_4abutn + H2O + NAD → a_4abut + 2 H + NADH in the cytosol. RXN00036, no gene assigned.
- a_4abutn + H2O + NAD → a_4abut + 2 H + NADH in the Golgi apparatus. RXN00037, no gene assigned.
- a_4abutn + H2O + NAD → a_4abut + 2 H + NADH in the nucleus. RXN00038, no gene assigned.
- a_4abutn + H2O + NADP → a_4abut + 2 H + NADPH in the cytosol. RXN00039, no gene assigned.
- a_4abutn + H2O + NADP → a_4abut + 2 H + NADPH in the Golgi apparatus. RXN00040, no gene assigned.
- a_4abutn + H2O + NADP → a_4abut + 2 H + NADPH in the nucleus. RXN00041, no gene assigned.
- Glycogen C6H10O5 + H2O → dext in the cytosol. RXN00045, no gene assigned.
- dext + H2O → GLC in the cytosol. RXN00014, no gene assigned.
- H2O + Indole 3 acetaldehyde C10H9NO + NAD → 2 H + Indole 3 acetate C10H8NO2 + NADH in the cytosol. RXN00046, no gene assigned.
- H2O + Indole 3 acetaldehyde C10H9NO + NAD → 2 H + Indole 3 acetate C10H8NO2 + NADH in the Golgi apparatus. RXN00047, no gene assigned.